MNXR171586: reaction in the MetaNetX namespace

Reaction: N(6)-methyl-L-lysyl-[protein] + 2-oxoglutarate + O2 = L-lysyl-[protein] + formaldehyde + CO2 + succinate
Not balanced or not checked.

The same reaction in each source database:
- Rhea 60924: N(6)-methyl-L-lysyl-[protein] + 2-oxoglutarate + O2 = L-lysyl-[protein] + formaldehyde + succinate + CO2
